Schematic pathway summarizing the manipulation of GAL via the activation of A7 nAChR to mediate its anti-inflammatory effect
Activation of α7 Nicotinic Acetylcholine Receptor Ameliorates Zymosan-Induced Acute Kidney Injury in BALB/c Mice. Sherehan M. Ibrahim, et al. Sci Rep. 2018;8:16814. PMC6235888, Figure 6

Schematic pathway summarizing the manipulation of GAL via the activation of α7 nAChR to mediate its anti-inflammatory effect. GAL mediated its anti-inflammatory effect by inhibiting the IL-18-IL-6/ p-JAK2/ p-STAT3/ SOCS3 and NF-κB/ HMGB-1/ IL-18 trajectories. This was associated with improvement in kidney function (Cr, Cys-C, IL-18, NGAL) and histological structure. The beneficial renocurative effect of GAL was abolished by the use of MLA in ZYM-induced AKI in BALB/c mice. SOCS3 works as negative feedback pathway to inhibit IL-6/ STAT3, while here GAL inhibited SOCS3 possibly due to the ability of GAL to directly inhibit IL-6, which does not necessitate the activation of SOCS3. ACh: acetylcholine; AKI: acute kidney injury; CAP: cholinergic anti-inflammatory pathway; Cr: creatinine; Cys-C: cystatin-C; GAL: galantamine; HMGB-1: high motility group box-1; IκB: inhibitor of κB; IL: interleukin; JAK2: janus kinase 2; MLA: methyllycaconitine; α7 nAChR: α7 nicotinic acetylcholine receptor; NGAL: neutrophil gelatinase-associated lipocalin; p65 NFκB: p65 nuclear factor kappa B; STAT3: signal transducers and activators of transcription; SOCS: suppressor of cytokine signaling; Zym: zymosan.

Possible Homo sapiens genes, matched automatically to the figure's text: GAL, RELA, SOCS3, HMGB1
